ferulic acid
Rattus norvegicus, Comparative Toxicogenomics Database, MeSH C004999

Ferulic acid results in decreased activity of protein:
- Mapk1, Mapk3, Mapk8 (PMID 15363954)

Ferulic acid results in increased expression of mRNA:
- Sult1a1, Sult2a1 (PMID 16443358)
- Mir21 (PMID 32278740)

Ferulic acid results in decreased expression of mRNA:
- Casp1 (PMID 36270770)

Ferulic acid results in decreased expression of protein:
- Ccnd1 (PMID 15363954)

Ferulic acid results in increased expression of protein:
- Cdkn1a (PMID 15363954)

Ferulic acid results in decreased phosphorylation of protein:
- Rb1 (PMID 15363954)

Interactions in context:
- ferulic acid inhibits the reaction [lead acetate results in increased activity of ACHE protein] (PMID 25322819)
- ferulic acid inhibits the reaction [Lipopolysaccharides results in decreased phosphorylation of AKT1 protein] (PMID 35110471)
- MIR17 mRNA affects the reaction [ferulic acid inhibits the reaction [Lipopolysaccharides results in decreased phosphorylation of AKT1 protein]] (PMID 35110471)
- PTEN protein inhibits the reaction [ferulic acid inhibits the reaction [Lipopolysaccharides results in decreased phosphorylation of AKT1 protein]] (PMID 35110471)
- ferulic acid inhibits the reaction [lead acetate results in decreased activity of ALAD protein] (PMID 25322819)
- ferulic acid inhibits the reaction [Lipopolysaccharides results in increased expression of BAX protein] (PMID 35110471)
- ferulic acid inhibits the reaction [Streptozocin results in increased expression of BAX protein] (PMID 31029786)
- MIR17 mRNA affects the reaction [ferulic acid inhibits the reaction [Lipopolysaccharides results in increased expression of BAX protein]] (PMID 35110471)
- PTEN protein inhibits the reaction [ferulic acid inhibits the reaction [Lipopolysaccharides results in increased expression of BAX protein]] (PMID 35110471)
- ferulic acid promotes the reaction [lead acetate results in increased activity of BCHE protein] (PMID 25322819)
- ferulic acid inhibits the reaction [Lipopolysaccharides results in decreased expression of BCL2 protein] (PMID 35110471)
- MIR17 mRNA affects the reaction [ferulic acid inhibits the reaction [Lipopolysaccharides results in decreased expression of BCL2 protein]] (PMID 35110471)
- PTEN protein inhibits the reaction [ferulic acid inhibits the reaction [Lipopolysaccharides results in decreased expression of BCL2 protein]] (PMID 35110471)
- ferulic acid analog inhibits the reaction [Streptozocin results in increased activity of CASP3 protein] (PMID 31029786)
- ferulic acid inhibits the reaction [Lipopolysaccharides results in increased cleavage of CASP3 protein] (PMID 35110471)
- MIR17 mRNA affects the reaction [ferulic acid inhibits the reaction [Lipopolysaccharides results in increased cleavage of CASP3 protein]] (PMID 35110471)
- PTEN protein inhibits the reaction [ferulic acid inhibits the reaction [Lipopolysaccharides results in increased cleavage of CASP3 protein]] (PMID 35110471)
- ferulic acid inhibits the reaction [Cisplatin results in decreased activity of CAT protein] (PMID 36270770)
- ferulic acid inhibits the reaction [Ethanol results in decreased activity of CAT protein] (PMID 15381826)
- ferulic acid inhibits the reaction [[Fatty Acids, Unsaturated co-treated with Ethanol] results in decreased activity of CAT protein] (PMID 15381826)
- ferulic acid inhibits the reaction [Fatty Acids, Unsaturated results in decreased activity of CAT protein] (PMID 15381826)
- ferulic acid inhibits the reaction [[sodium arsenite results in increased abundance of Arsenic] which results in decreased activity of CAT protein] (PMID 31584213)
- ferulic acid inhibits the reaction [Thioacetamide results in decreased activity of CAT protein] (PMID 32278740)
- [ferulic acid co-treated with Ascorbic Acid] inhibits the reaction [Isoproterenol results in increased activity of CTSD protein] (PMID 17045618)
- ferulic acid inhibits the reaction [[sodium arsenite results in increased abundance of Arsenic] which results in decreased expression of DES protein] (PMID 31584213)
- ferulic acid inhibits the reaction [Streptozocin results in increased expression of DNM1L protein] (PMID 31029786)
- [ferulic acid co-treated with Ascorbic Acid] inhibits the reaction [Isoproterenol results in increased activity of GAL protein] (PMID 17045618)
- ferulic acid inhibits the reaction [lead acetate results in increased activity of GSR protein] (PMID 25322819)
- [ferulic acid co-treated with Ascorbic Acid] inhibits the reaction [Isoproterenol results in increased activity of GUSB protein] (PMID 17045618)
- ferulic acid inhibits the reaction [Cisplatin results in increased expression of IL1B mRNA] (PMID 36270770)
- [Resveratrol co-treated with Phytic Acid co-treated with ferulic acid co-treated with Quercetin] results in increased phosphorylation of MAPK1 protein (PMID 21203465)
- [Resveratrol co-treated with Phytic Acid co-treated with ferulic acid co-treated with Quercetin] results in increased phosphorylation of MAPK3 protein (PMID 21203465)
- ferulic acid inhibits the reaction [Streptozocin results in decreased expression of MFN2 protein] (PMID 31029786)
- [Resveratrol co-treated with Phytic Acid co-treated with ferulic acid co-treated with Quercetin] results in increased expression of MIR101A mRNA (PMID 21203465)
- [Resveratrol co-treated with Phytic Acid co-treated with ferulic acid co-treated with Quercetin] results in increased expression of MIR10A mRNA (PMID 21203465)
- ferulic acid inhibits the reaction [Lipopolysaccharides results in decreased expression of MIR17 mRNA] (PMID 35110471)
- MIR17 mRNA affects the reaction [ferulic acid inhibits the reaction [Lipopolysaccharides results in increased expression of PTEN protein]] (PMID 35110471)
- [Resveratrol co-treated with Phytic Acid co-treated with ferulic acid co-treated with Quercetin] results in increased expression of MIR181C mRNA (PMID 21203465)
- ferulic acid inhibits the reaction [Thioacetamide results in decreased expression of MIR200A mRNA] (PMID 32278740)
- [Resveratrol co-treated with Phytic Acid co-treated with ferulic acid co-treated with Quercetin] results in decreased expression of MIR20B mRNA (PMID 21203465)
- ferulic acid inhibits the reaction [Thioacetamide results in increased expression of MIR21 mRNA] (PMID 32278740)
- [Resveratrol co-treated with Phytic Acid co-treated with ferulic acid co-treated with Quercetin] results in increased expression of MIR21 mRNA (PMID 21203465)
- [Resveratrol co-treated with Phytic Acid co-treated with ferulic acid co-treated with Quercetin] results in increased expression of MIR214 mRNA (PMID 21203465)
- [Resveratrol co-treated with Phytic Acid co-treated with ferulic acid co-treated with Quercetin] results in increased expression of MIR25 mRNA (PMID 21203465)
- [Resveratrol co-treated with Phytic Acid co-treated with ferulic acid co-treated with Quercetin] results in decreased expression of MIR27B mRNA (PMID 21203465)
- [Resveratrol co-treated with Phytic Acid co-treated with ferulic acid co-treated with Quercetin] results in increased expression of MIR29C mRNA (PMID 21203465)
- ferulic acid inhibits the reaction [Thioacetamide results in decreased expression of MIR30A mRNA] (PMID 32278740)
- [Resveratrol co-treated with Phytic Acid co-treated with ferulic acid co-treated with Quercetin] results in increased expression of MIR324 mRNA (PMID 21203465)
- [Resveratrol co-treated with Phytic Acid co-treated with ferulic acid co-treated with Quercetin] results in increased expression of MIR339 mRNA (PMID 21203465)
- [Resveratrol co-treated with Phytic Acid co-treated with ferulic acid co-treated with Quercetin] results in increased expression of MIR351 mRNA (PMID 21203465)
- [Resveratrol co-treated with Phytic Acid co-treated with ferulic acid co-treated with Quercetin] results in increased expression of MIR450A1 mRNA (PMID 21203465)
- [Resveratrol co-treated with Phytic Acid co-treated with ferulic acid co-treated with Quercetin] results in increased expression of MIR667 mRNA (PMID 21203465)
- [Resveratrol co-treated with Phytic Acid co-treated with ferulic acid co-treated with Quercetin] results in decreased expression of MIR687 mRNA (PMID 21203465)
- [Resveratrol co-treated with Phytic Acid co-treated with ferulic acid co-treated with Quercetin] results in increased expression of MIR760 mRNA (PMID 21203465)
- ferulic acid inhibits the reaction [Streptozocin results in decreased expression of PPARGC1A protein] (PMID 31029786)
- ferulic acid inhibits the reaction [Lipopolysaccharides results in increased expression of PTEN protein] (PMID 35110471)
- PTEN protein inhibits the reaction [ferulic acid inhibits the reaction [Lipopolysaccharides results in increased expression of PTEN protein]] (PMID 35110471)
- ferulic acid inhibits the reaction [Cisplatin results in increased expression of PTGS2 mRNA] (PMID 36270770)
- ferulic acid inhibits the reaction [Nicotine results in increased expression of PTGS2 protein] (PMID 18068289)
- ferulic acid inhibits the reaction [Thioacetamide results in increased phosphorylation of SMAD3 protein] (PMID 32278740)
- ferulic acid inhibits the reaction [Thioacetamide results in increased expression of TGFB1 protein] (PMID 32278740)
- ferulic acid inhibits the reaction [[sodium arsenite results in increased abundance of Arsenic] which results in decreased expression of VIM protein] (PMID 31584213)

Effects on cell and tissue processes:
- ferulic acid analog inhibits the reaction [Streptozocin affects apoptotic chromosome condensation], in CA1 Region, Hippocampal (PMID 31029786)
- ferulic acid inhibits the reaction [Lipopolysaccharides results in increased apoptotic process], in Pulmonary Artery, Endothelial Cells (PMID 35110471)
- MIR17 mRNA affects the reaction [ferulic acid inhibits the reaction [Lipopolysaccharides results in increased apoptotic process]], in Pulmonary Artery, Endothelial Cells (PMID 35110471)
- PTEN protein inhibits the reaction [ferulic acid inhibits the reaction [Lipopolysaccharides results in increased apoptotic process]], in Pulmonary Artery, Endothelial Cells (PMID 35110471)
- ferulic acid analog inhibits the reaction [Streptozocin results in decreased ATP hydrolysis activity], in Hippocampus, Mitochondria (PMID 31029786)
- ferulic acid inhibits the reaction [[[sodium arsenite results in increased abundance of Arsenic] which affects ATP metabolic process] which results in decreased abundance of Adenosine Triphosphate], in Myocardium, Intracellular Space (PMID 31584213)
- ferulic acid inhibits the reaction [Streptozocin results in increased cell population proliferation], in CA1 Region, Hippocampal, Astrocytes (PMID 31029786)
- ferulic acid analog inhibits the reaction [Streptozocin affects cellular response to DNA damage stimulus], in Hippocampus (PMID 31029786)
- ferulic acid inhibits the reaction [[sodium arsenite results in increased abundance of Arsenic] which results in increased creatine kinase activity], in Serum (PMID 31584213)
- ferulic acid inhibits the reaction [[Cisplatin results in increased detection of oxidative stress] which results in increased abundance of Malondialdehyde], in Liver (PMID 36270770)
- ferulic acid inhibits the reaction [[Cisplatin results in increased detection of oxidative stress] which results in increased abundance of Nitric Oxide], in Liver (PMID 36270770)
- ferulic acid inhibits the reaction [lead acetate results in increased dopamine biosynthetic process], in Corpus Striatum (PMID 25322819)
- ferulic acid inhibits the reaction [lead acetate results in decreased glutathione peroxidase activity], in Hippocampus (PMID 25322819)
- ferulic acid inhibits the reaction [lead acetate results in increased glutathione peroxidase activity], in Cerebellum (PMID 25322819)
- ferulic acid inhibits the reaction [lead acetate results in increased glutathione peroxidase activity], in Corpus Striatum (PMID 25322819)
- ferulic acid inhibits the reaction [[sodium arsenite results in increased abundance of Arsenic] which results in decreased glutathione peroxidase activity], in Heart (PMID 31584213)
- ferulic acid results in increased glutathione peroxidase activity, in Corpus Striatum (PMID 25322819)
- ferulic acid results in increased glutathione transferase activity, in Corpus Striatum (PMID 25322819)
- [lead acetate co-treated with ferulic acid] results in increased glutathione transferase activity, in Corpus Striatum (PMID 25322819)
- ferulic acid inhibits the reaction [Cisplatin results in increased inflammatory response], in Liver (PMID 36270770)
- ferulic acid inhibits the reaction [[sodium arsenite results in increased abundance of Arsenic] which results in increased lactate dehydrogenase activity], in Serum (PMID 31584213)
- ferulic acid inhibits the reaction [[[sodium arsenite results in increased abundance of Arsenic] which affects L-ascorbic acid metabolic process] which results in decreased abundance of Ascorbic Acid], in Heart (PMID 31584213)
- ferulic acid inhibits the reaction [Cisplatin results in increased L-aspartate:2-oxoglutarate aminotransferase activity], in Serum (PMID 36270770)
- ferulic acid inhibits the reaction [[sodium arsenite results in increased abundance of Arsenic] which results in increased L-aspartate:2-oxoglutarate aminotransferase activity], in Serum (PMID 31584213)
- ferulic acid analog inhibits the reaction [Streptozocin results in increased lipid catabolic process], in Hippocampus, Mitochondria (PMID 31029786)
- ferulic acid inhibits the reaction [lead acetate results in increased lipid catabolic process], in Cerebellum (PMID 25322819)
- ferulic acid inhibits the reaction [lead acetate results in increased lipid catabolic process], in Hippocampus (PMID 25322819)
- ferulic acid inhibits the reaction [[[sodium arsenite results in increased abundance of Arsenic] which affects lipid catabolic process] which results in increased abundance of Lipid Peroxides], in Heart (PMID 31584213)
- ferulic acid results in decreased lipid catabolic process, in Corpus Striatum (PMID 25322819)
- ferulic acid inhibits the reaction [Thioacetamide results in increased lipid oxidation], in Liver (PMID 32278740)
- ferulic acid inhibits the reaction [[Thioacetamide results in increased lipid oxidation] which results in increased abundance of Malondialdehyde], in Liver (PMID 32278740)
- ferulic acid inhibits the reaction [lead acetate results in increased locomotion involved in locomotory behavior] (PMID 25322819)
- ferulic acid inhibits the reaction [Nicotine results in increased membrane lipid catabolic process], in Lung (PMID 18068289)
- ferulic acid inhibits the reaction [Nicotine results in increased membrane lipid catabolic process], in Liver (PMID 18068289)
- ferulic acid inhibits the reaction [Nicotine results in increased membrane lipid catabolic process], in Blood (PMID 18068289)
- ferulic acid analog inhibits the reaction [Streptozocin results in decreased mitochondrial respiratory chain complex I], in Hippocampus (PMID 31029786)
- ferulic acid analog inhibits the reaction [Streptozocin results in decreased mitochondrial respiratory chain complex II, succinate dehydrogenase complex (ubiquinone)], in Hippocampus (PMID 31029786)
- ferulic acid analog inhibits the reaction [Streptozocin results in decreased mitochondrial respiratory chain complex IV], in Hippocampus (PMID 31029786)
- ferulic acid inhibits the reaction [Thioacetamide results in increased negative regulation of superoxide dismutase activity], in Liver (PMID 32278740)
- ferulic acid results in increased negative regulation of superoxide dismutase activity, in Liver (PMID 32278740)
- ferulic acid inhibits the reaction [Fructose inhibits the reaction [Acetylcholine results in increased nitric oxide biosynthetic process]], in Aorta (PMID 27287418)
- ferulic acid inhibits the reaction [Amitrole promotes the reaction [Glyoxal results in increased positive regulation of cell death]], in Hepatocytes, Cells, Cultured (PMID 25446858)
- ferulic acid inhibits the reaction [Amitrole promotes the reaction [Pyruvaldehyde results in increased positive regulation of cell death]], in Hepatocytes, Cells, Cultured (PMID 25446858)
- ferulic acid inhibits the reaction [Disulfiram promotes the reaction [Glyoxal results in increased positive regulation of cell death]], in Hepatocytes, Cells, Cultured (PMID 25446858)
- ferulic acid inhibits the reaction [Glutathione deficiency promotes the reaction [Glyoxal results in increased positive regulation of cell death]], in Hepatocytes, Cells, Cultured (PMID 25446858)
- ferulic acid inhibits the reaction [Glutathione deficiency promotes the reaction [Pyruvaldehyde results in increased positive regulation of cell death]], in Hepatocytes, Cells, Cultured (PMID 25446858)
- ferulic acid inhibits the reaction [Glyoxal results in increased positive regulation of cell death], in Hepatocytes, Cells, Cultured (PMID 25446858)
- ferulic acid inhibits the reaction [Hydrogen Peroxide promotes the reaction [Glyoxal results in increased positive regulation of cell death]], in Hepatocytes, Cells, Cultured (PMID 25446858)
- ferulic acid inhibits the reaction [Hydrogen Peroxide promotes the reaction [Pyruvaldehyde results in increased positive regulation of cell death]], in Hepatocytes, Cells, Cultured (PMID 25446858)
- ferulic acid inhibits the reaction [Pyruvaldehyde results in increased positive regulation of cell death], in Hepatocytes, Cells, Cultured (PMID 25446858)
- ferulic acid inhibits the reaction [Amitrole promotes the reaction [Glyoxal results in decreased positive regulation of mitochondrial membrane potential]], in Hepatocytes, Cells, Cultured (PMID 25446858)
- ferulic acid inhibits the reaction [Amitrole promotes the reaction [Pyruvaldehyde results in decreased positive regulation of mitochondrial membrane potential]], in Hepatocytes, Cells, Cultured (PMID 25446858)
- ferulic acid inhibits the reaction [Disulfiram promotes the reaction [Glyoxal results in decreased positive regulation of mitochondrial membrane potential]], in Hepatocytes, Cells, Cultured (PMID 25446858)
- ferulic acid inhibits the reaction [Glutathione deficiency promotes the reaction [Glyoxal results in decreased positive regulation of mitochondrial membrane potential]], in Hepatocytes, Cells, Cultured (PMID 25446858)
- ferulic acid inhibits the reaction [Glutathione deficiency promotes the reaction [Pyruvaldehyde results in decreased positive regulation of mitochondrial membrane potential]], in Hepatocytes, Cells, Cultured (PMID 25446858)
- ferulic acid inhibits the reaction [Glyoxal results in decreased positive regulation of mitochondrial membrane potential], in Hepatocytes, Cells, Cultured (PMID 25446858)
- ferulic acid inhibits the reaction [Hydrogen Peroxide promotes the reaction [Glyoxal results in decreased positive regulation of mitochondrial membrane potential]], in Hepatocytes, Cells, Cultured (PMID 25446858)
- ferulic acid inhibits the reaction [Hydrogen Peroxide promotes the reaction [Pyruvaldehyde results in decreased positive regulation of mitochondrial membrane potential]], in Hepatocytes, Cells, Cultured (PMID 25446858)
- ferulic acid inhibits the reaction [Pyruvaldehyde results in decreased positive regulation of mitochondrial membrane potential], in Hepatocytes, Cells, Cultured (PMID 25446858)
- ferulic acid inhibits the reaction [Amitrole promotes the reaction [Glyoxal results in increased positive regulation of reactive oxygen species biosynthetic process]], in Hepatocytes, Cells, Cultured (PMID 25446858)
- ferulic acid inhibits the reaction [Amitrole promotes the reaction [Pyruvaldehyde results in increased positive regulation of reactive oxygen species biosynthetic process]], in Hepatocytes, Cells, Cultured (PMID 25446858)
- ferulic acid inhibits the reaction [Disulfiram promotes the reaction [Glyoxal results in increased positive regulation of reactive oxygen species biosynthetic process]], in Hepatocytes, Cells, Cultured (PMID 25446858)
- ferulic acid inhibits the reaction [Glutathione deficiency promotes the reaction [Glyoxal results in increased positive regulation of reactive oxygen species biosynthetic process]], in Hepatocytes, Cells, Cultured (PMID 25446858)
- ferulic acid inhibits the reaction [Glutathione deficiency promotes the reaction [Pyruvaldehyde results in increased positive regulation of reactive oxygen species biosynthetic process]], in Hepatocytes, Cells, Cultured (PMID 25446858)
- ferulic acid inhibits the reaction [Glyoxal results in increased positive regulation of reactive oxygen species biosynthetic process], in Hepatocytes, Cells, Cultured (PMID 25446858)
- ferulic acid inhibits the reaction [Hydrogen Peroxide promotes the reaction [Glyoxal results in increased positive regulation of reactive oxygen species biosynthetic process]], in Hepatocytes, Cells, Cultured (PMID 25446858)
- ferulic acid inhibits the reaction [Hydrogen Peroxide promotes the reaction [Pyruvaldehyde results in increased positive regulation of reactive oxygen species biosynthetic process]], in Hepatocytes, Cells, Cultured (PMID 25446858)
- ferulic acid inhibits the reaction [Pyruvaldehyde results in increased positive regulation of reactive oxygen species biosynthetic process], in Hepatocytes, Cells, Cultured (PMID 25446858)
- ferulic acid inhibits the reaction [Glutathione deficiency promotes the reaction [Glyoxal results in increased protein oxidation]], in Hepatocytes, Cells, Cultured (PMID 25446858)
- ferulic acid inhibits the reaction [Glutathione deficiency promotes the reaction [Pyruvaldehyde results in increased protein oxidation]], in Hepatocytes, Cells, Cultured (PMID 25446858)
- ferulic acid inhibits the reaction [lead acetate results in increased protein oxidation], in Hippocampus (PMID 25322819)
- ferulic acid inhibits the reaction [lead acetate results in increased protein oxidation], in Corpus Striatum (PMID 25322819)
- ferulic acid inhibits the reaction [lead acetate results in increased protein oxidation], in Cerebellum (PMID 25322819)
- ferulic acid inhibits the reaction [[sodium arsenite results in increased abundance of Arsenic] which results in increased protein oxidation], in Heart (PMID 31584213)
- ferulic acid results in decreased protein oxidation, in Corpus Striatum (PMID 25322819)
- ferulic acid analog inhibits the reaction [Streptozocin results in increased reactive oxygen species biosynthetic process], in Hippocampus, Intracellular Space (PMID 31029786)
- ferulic acid inhibits the reaction [lead acetate results in increased reactive oxygen species biosynthetic process], in Cerebellum (PMID 25322819)
- ferulic acid inhibits the reaction [lead acetate results in increased reactive oxygen species biosynthetic process], in Hippocampus (PMID 25322819)
- ferulic acid inhibits the reaction [lead acetate results in increased reactive oxygen species biosynthetic process], in Corpus Striatum (PMID 25322819)
- ferulic acid results in decreased reactive oxygen species biosynthetic process, in Corpus Striatum (PMID 25322819)
- ferulic acid inhibits the reaction [[[sodium arsenite results in increased abundance of Arsenic] which affects reactive oxygen species metabolic process] which results in increased abundance of Reactive Oxygen Species], in Heart (PMID 31584213)
- ferulic acid analog inhibits the reaction [Streptozocin affects regulation of mitochondrial membrane potential], in Hippocampus, Intracellular Space (PMID 31029786)
- ferulic acid analog inhibits the reaction [Streptozocin results in increased release of cytochrome c from mitochondria], in Hippocampus (PMID 31029786)
- ferulic acid inhibits the reaction [Nicotine results in increased response to oxidative stress], in Lung (PMID 18068289)
- ferulic acid inhibits the reaction [Nicotine results in increased response to oxidative stress], in Liver (PMID 18068289)
- ferulic acid inhibits the reaction [Nicotine results in increased response to oxidative stress], in Blood (PMID 18068289)
- ferulic acid inhibits the reaction [Cisplatin results in decreased superoxide dismutase activity], in Serum (PMID 36270770)
- ferulic acid inhibits the reaction [lead acetate results in decreased superoxide dismutase activity], in Cerebellum (PMID 25322819)
- ferulic acid inhibits the reaction [lead acetate results in decreased superoxide dismutase activity], in Hippocampus (PMID 25322819)
- ferulic acid inhibits the reaction [[sodium arsenite results in increased abundance of Arsenic] which results in decreased superoxide dismutase activity], in Heart (PMID 31584213)
- ferulic acid promotes the reaction [lead acetate results in decreased superoxide dismutase activity], in Corpus Striatum (PMID 25322819)
- ferulic acid results in decreased superoxide dismutase activity, in Corpus Striatum (PMID 25322819)
- ferulic acid inhibits the reaction [Fructose inhibits the reaction [Acetylcholine results in decreased vasoconstriction]], in Aorta (PMID 27287418)
